S-adenosyl-L-methionine biosynthesis

Organisms with evidence: Saccharomyces cerevisiae, Helicobacter pylori, Escherichia coli, Arabidopsis thaliana, Populus tremula x Populus alba
Source: PlantCyc 17.0

Identifier: SAM-PWY
Pathway class: S-adenosyl-L-methionine Biosynthesis
Part of: L-methionine salvage cycle II (plants); L-methionine salvage cycle I (bacteria and plants)
Expected taxonomic range: Viridiplantae
References: PMID 2535470, 9032966, 8278561

Summary:
The biosynthesis of S-adenosylmethionine (SAM), an important methyl donor, is from methionine. The condensation of methionine and ATP results in a positively charged and thus active sulfonium ion in SAM, and consequently the bounded methyl group can be easily transferred to methyl acceptors.

Reaction steps:
1. ATP + L-methionine + H2O => S-adenosyl-L-methionine + phosphate + pyrophosphate (EC 2.5.1.6; S-ADENMETSYN-RXN)
   enzyme: S-adenosyl-L-methionine synthetase [Oryza], encoded by pOS-SAMS2; evidence: PMID 9375784. Note: A cDNA clone was isolated from rice seedling. Total RNAs isolated from leaves, stems and roots of light grown 2 week old rice seedlings and probed with 32P labelled OSSAMS2 fragment. The OSSAMS2 gene was expressed in all parts of the seedling except green leaves.
   enzyme: S-adenosylmethionine synthetase [Catharanthus roseus], encoded by SAMS1; activated by ammonium, K+; inhibited by ADP, S-adenosyl-L-methionine, CTP, triphosphate, L-ethionine, GTP, phosphate, pyrophosphate; evidence: PMID 9037140. Note: SAM synthetase is encoded by a small gene family of three members in C. roseus. The three genes are differentially expressed in seedlings, and in cell cultures treated with salt stress, nutrient stress and fungal elicitor. The three isoenzymes however have similar properties such as subcellular location, protein size, Kms for substrates, optimum pH and temperature, dependence on cations, inhibition by end products and other metabolites.
   enzyme: methionine adenosyltransferase [Arabidopsis thaliana], gene not recorded; evidence: PMID 2535470. Note: The predicted protein from gene SAM-1 is highly similar to E.coli and yeast AdoMet synthetase. The expression pattern of SAM-1 in Arabidopsis correlates well with AdoMet synthetase activity. Study of AdoMet synthetase in barley and pea indicates a requirement for Mg2+ and a monovalent cation for enzyme activity. In plants, AdoMet synthetase is feedback inhibited by S-adenosylmethionine (SAM).

Genes (2): pOS-SAMS2, SAMS1
